Category: HERV2;Other
Organism: Homo sapiens
Source: Almen2009, classes

Members (3):
ERVK-18, ERVK-24, ERVK13-1